Reaction: Urea <-> Urea (SABIO-RK)

Arabidopsis thaliana: enzyme, DUR3 (F4KD71). Source: AtDUR3 represents the major transporter for high-affinity urea transport across the plasma membrane of nitrogen-deficient Arabidopsis roots (PMID 17672841).
  - Urea => Urea; tissue root; rate law Michaelis-Menten; Km(Urea) 4e-06 M, concentration(Urea) 3e-06 to 0.0002 M
Leucoraja erinacea: enzyme. Source: Carrier-mediated urea transport across the mitochondrial membrane of an elasmobranch (Raja erinacea) and a teleost (Oncorhynchus mykiss) fish (PMID 18385468).
  - Urea => Urea; tissue liver; rate law Michaelis-Menten; pH 7.2, 10 °C; Km(Urea) 0.0006523 M, concentration(Urea) 0 to 0.001 M, Vmax 1.618e-08 mol s^-1 g^-1
  - Urea => Urea; tissue liver; inhibited by Phloretin
Leucoraja erinacea:
  - Urea => Urea; rate law Michaelis-Menten; pH 7.2, 10 °C; concentration(Urea) 0 to 0.001 M, Vmax 1.494e-08 mol s^-1 g^-1, Km(Urea) 0.0003371 M
Oncorhynchus mykiss: enzyme. Source: Carrier-mediated urea transport across the mitochondrial membrane of an elasmobranch (Raja erinacea) and a teleost (Oncorhynchus mykiss) fish (PMID 18385468).
  - Urea => Urea; tissue liver; inhibited by Phloretin
Oncorhynchus mykiss:
  - Urea => Urea; rate law Michaelis-Menten; pH 7.4, 10 °C; Km(Urea) 0.0005855 M, concentration(Urea) 0 to 0.005 M, Vmax 3.322e-08 mol s^-1 g^-1
Oryza sativa: enzyme, DUR3 (Q7XBS0). Source: Rice DUR3 mediates high-affinity urea transport and plays an effective role in improvement of urea acquisition and utilization when expressed in Arabidopsis (PMID 22010949).
  - Urea => Urea; tissue root; rate law Michaelis-Menten; pH 5.8; concentration(Urea) 5e-06 to 4e-05 M, Vmax 6.889e-10 mol s^-1 g^-1, Km(Urea) 7.55e-06 M
  - Urea => Urea; rate law Michaelis-Menten; recombinant; pH 5; concentration(Urea) 0 to 0.0002 M, Km(Urea) 1.032e-05 ± 1.53e-06 M